Reaction: n-Octyl-beta-D-Galf-(1->6)-beta-D-Galf + GlfT <-> Enzyme-ligand complex (SABIO-RK)

Mycobacterium tuberculosis: galactofuranosylgalactofuranosylrhamnosyl-N-acetylglucosaminyl-diphospho-decaprenol beta-1,5/1,6-galactofuranosyltransferase (EC 2.4.1.288), glfT2 (O53585). Source: Expression, purification and characterisation of soluble GlfT and the identification of a novel galactofuranosyltransferase Rv3782 involved in priming GlfT-mediated galactan polymerisation in Mycobacterium tuberculosis (PMID 18248822).
  GlfT + n-Octyl-beta-D-Galf-(1->6)-beta-D-Galf => Enzyme-ligand complex